MNXR197616: 3-isopropylcatechol-1,2-dioxygenase

Reaction: 7-Methyl-2-hydroxy-6-oxoocta-2,4-dienoate (MNXM1371580) + H(+) (MNXM1) = 3-isopropylcatechol (MNXM36571) + O2 (MNXM735438)
Mass and charge balanced.
Compounds:
- 7-Methyl-2-hydroxy-6-oxoocta-2,4-dienoate (MNXM1371580; seedM:cpd02761), C9H11O4, charge -1, SMILES CC(C)C(=O)CC=CC(=O)C(=O)[O-]
- H(+) (MNXM1; mnx:PROTON), H, charge 1, SMILES [H+]
- 3-isopropylcatechol (MNXM36571; chebi:28708), C9H12O2, charge 0, SMILES CC(C)C1=C(O)C(O)=CC=C1
- O2 (MNXM735438; chebi:15379), O2, charge 0, SMILES O=O
EC numbers: 1.13.11.-

The same reaction in each source database:
- ModelSEED rxn23427 (3-isopropylcatechol-1,2-dioxygenase; RXN-13155.c): O2 + 3-Isopropylcatechol = H+ + 2-Hydroxy-6-oxo-7-methylocta-2,4-dienoate
